Drug: Amiloride hydrochloride and hydrochlorothiazide
KEGG drug D10271

Properties
* Component: Amiloride hydrochloride, Hydrochlorothiazide

Efficacy
* Antihypertensive

Diseases
* Hypertension

Products
* AMILORIDE HYDROCHLORIDE AND HYDROCHLOROTHIAZIDE (Teva Pharmaceuticals USA)

Classification
* Anatomical Therapeutic Chemical (ATC) classification > C CARDIOVASCULAR SYSTEM > C03 DIURETICS > C03E DIURETICS AND POTASSIUM-SPARING AGENTS IN COMBINATION > C03EA Low-ceiling diuretics and potassium-sparing agents > C03EA01 Hydrochlorothiazide and potassium-sparing agents
* USP drug classification > Cardiovascular Agents > Cardiovascular Agents, Combinations > Amiloride Hydrochloride/ Hydrochlorothiazide

Comment
* ATC code: C03EA01
* Product: D10271<US>

Cross-references
* PubChem: 163312302
